Text mining of the figure suggests these Drosophila melanogaster genes: dsl, Tace, Su(H), mam

Caption: Three proteolytic cleavage steps are required for canonical Notch receptor signalling. The first proteolytic cleavage step (S1 cleavage) is mediated by Furin, occurs in the trans-Golgi and produces a heterodimer composed of a ligand-binding Notch extracellular domain (NECD) and a single-pass transmembrane signalling domain referred to as the Notch intracellular domain (NICD). The functional importance of this cleavage is still somewhat unclear,. The association of NECD and the transmembrane portion of the receptor heterodimer is dependent on non-covalent interactions. Pathway activation occurs when the NECD binds to Delta– Serrate–LAG2 (DSL) ligands that are expressed on the membrane of neighbouring cells. This trans interaction results in the second proteolytic event (S2 cleavage) of the Notch receptor, which clears most of the NECD from the outer portion of the membrane, a process mediated by the TACE (also known as ADAM17) metalloproteinase. The NECD is subsequently released and internalized through endocytosis by the ligand-expressing cell, where it undergoes lysosomal degradation. Subsequently, γ-secretase cleaves the tethered receptor near the inner leaflet of the membrane (S3 cleavage) in the Notch-expressing cell, producing the transcriptionally active NICD, which translocates to the nucleus through a poorly understood process. In the nucleus, the NICD interacts with Drosophila melanogaster Suppressor of Hairless (SU(H)) and the transcriptional co-activator, Mastermind (MAM) — the mammalian orthologues of which are CBF1–SU(H)–LAG1 (CSL) and Mastermind-like (MAML) proteins, respectively — thereby inducing transcription of target genes, by converting CSL into a transcription activator through the exchange of co-repressors for co-activators. Many Notch target genes encode transcriptional regulators, which influence cell-fate decisions through the regulation of basic helix–loop–helix hairy and enhancer of split (HES) proteins: Hairy and Enhancer of split (E(SPL)) in D. melanogaster and their mammalian orthologues HES1 and HES5. The HES proteins subsequently regulate the expression of genes involved in Notch-dependent cell-fate determination, such as apoptosis, proliferation or differentiation. By contrast, expression of ligands and the Notch receptor on the same cells results in cis inhibition of Notch signals and receptor degradation. Recycling the receptor through the endocytic pathway has been shown to be important for receptor and ligand maturation, non-canonical signalling and degradation (). Notch activity is regulated by ubiquitylation of nuclear NICD by the E3 ubiquitin ligases, SEL-10 in Caenorhabditis elegans and Suppressor of Deltex (SU(DX)) in D. melanogaster, leading to NICD degradation, thus allowing the cell to become ligand-competent once again. The ubiquitylation status of the receptor (by Kurtz, Deltex and Shrub) in the multi-vesicular bodies can also determine whether Notch continues to signal or undergoes proteasomal degradation. Additionally, signal attenuation is achieved through lysosomal degradation of the NICD.
Paper: The Notch signalling system: recent insights into the complexity of a conserved pathway. K. G. Guruharsha, et al. Nat Rev Genet. ;13(9):654-666. PMC4369923, F1
Pathway figure: The Notch signalling system: recent insights into the complexity of a conserved pathway
